Isoniazid (part 1 of 2)
Rattus norvegicus, Comparative Toxicogenomics Database, MeSH D007538

Isoniazid results in increased expression of mRNA:
- A2m, mt-Co3, Cyp3a23-3a1, Ddit3, Gapdh, Gsta2, Hmox2, Hprt1, Tf (PMID 12883083)
- Gclc, Gclm, Gfap, Hmox1, Il1b, Il6, Nfe2l2, Nfkb1, Nqo1 (PMID 33121995)
- Abcc1, Cyp2e1 (PMID 11752103)
- Agpat3 (PMID 28619387)
- Cyp27a1 (PMID 32673658)
- Cyp7a1 (PMID 25331106)
- Lcn2 (PMID 20623750)

Isoniazid results in decreased expression of mRNA:
- Abcb11, Abcc2, Abcc3, Abcc4, Nr0b2, Nr1h4, Slc10a1, SLCO1B1 (PMID 32673658)
- Apoa5, Cyb5a, Nat2, Por (PMID 28619387)
- Ccr2, Gadd45a, Gstp1 (PMID 20623750)
- Abcc6 (PMID 16260000)

Isoniazid results in increased activity of protein:
- Asl, Gpt (PMID 28619387)
- Cyp2e1 (PMID 12458634)
- Cyp3a23-3a1 (PMID 26880746)

Isoniazid results in increased expression of protein:
- Bax, Gfap (PMID 33121995)
- Cyp2e1 (PMID 15205388)
- Tnf (PMID 28619387)

Isoniazid affects the expression of mRNA:
- Casr, Havcr1, Slc11a1, Spp1 (PMID 20623750)

Isoniazid results in decreased activity of protein:
- Cat (PMID 33121995)
- Cyp2e1 (PMID 39047805)
- Tpo (PMID 26884060)

Isoniazid results in increased expression of:
- Cyp2e1 (PMID 20566340)

Interactions in context:
- [Lipopolysaccharides co-treated with Isoniazid] results in decreased expression of ABCB11 mRNA (PMID 25331106)
- obeticholic acid inhibits the reaction [Isoniazid results in decreased expression of ABCB11 mRNA] (PMID 32673658)
- [Isoniazid co-treated with Rifampin co-treated with Pyrazinamide co-treated with Ethambutol] affects the expression of ABCC2 protein (PMID 35835356)
- [Lipopolysaccharides co-treated with Isoniazid] results in decreased expression of ABCC2 mRNA (PMID 25331106)
- [Lipopolysaccharides co-treated with Isoniazid] results in increased expression of ABCC3 mRNA (PMID 25331106)
- obeticholic acid inhibits the reaction [Isoniazid results in decreased expression of ABCC3 mRNA] (PMID 32673658)
- [Isoniazid co-treated with Rifampin co-treated with Pyrazinamide co-treated with Ethambutol] results in increased expression of ACSL4 protein (PMID 36878459)
- Silybin inhibits the reaction [[Zidovudine co-treated with Isoniazid] results in increased expression of AGPAT3 mRNA] (PMID 28619387)
- [Zidovudine co-treated with Isoniazid] results in increased expression of AGPAT3 mRNA (PMID 28619387)
- Silybin inhibits the reaction [[Zidovudine co-treated with Isoniazid] results in decreased expression of APOA5 mRNA] (PMID 28619387)
- [Zidovudine co-treated with Isoniazid] results in decreased expression of APOA5 mRNA (PMID 28619387)
- [Isoniazid co-treated with Zidovudine] results in increased activity of ASL protein (PMID 28619387)
- Silybin inhibits the reaction [[Isoniazid co-treated with Zidovudine] results in increased activity of ASL protein] (PMID 28619387)
- chrysin inhibits the reaction [Isoniazid results in increased expression of BAX protein] (PMID 33121995)
- [Isoniazid co-treated with Rifampin co-treated with Pyrazinamide co-treated with Ethambutol] results in increased expression of CASP3 (PMID 35835356)
- chrysin inhibits the reaction [Isoniazid results in decreased activity of CAT protein] (PMID 33121995)
- [Isoniazid co-treated with Rifampin co-treated with Pyrazinamide co-treated with Ethambutol] results in decreased expression of CAT protein (PMID 36878459)
- Silybin inhibits the reaction [[Zidovudine co-treated with Isoniazid] results in decreased expression of CYB5A mRNA] (PMID 28619387)
- [Zidovudine co-treated with Isoniazid] results in decreased expression of CYB5A mRNA (PMID 28619387)
- [Isoniazid co-treated with Rifampin co-treated with Ethambutol co-treated with Pyrazinamide] results in increased expression of CYP2C23 mRNA (PMID 27919644)
- [Methionine co-treated with Thiamine co-treated with Niacinamide co-treated with alpha-Tocopherol co-treated with Zinc] inhibits the reaction [[Isoniazid co-treated with Rifampin co-treated with Ethambutol co-treated with Pyrazinamide] results in increased expression of CYP2C23 mRNA] (PMID 27919644)
- 2-(allylthio)pyrazine inhibits the reaction [Isoniazid results in increased expression of CYP2E1 protein] (PMID 9065729)
- diphenyleneiodonium inhibits the reaction [Isoniazid results in increased activity of CYP2E1 protein] (PMID 26880746)
- [Isoniazid co-treated with Rifampin co-treated with Ethambutol co-treated with Pyrazinamide] results in increased activity of CYP2E1 protein (PMID 27919644)
- [Isoniazid co-treated with Rifampin co-treated with Ethambutol co-treated with Pyrazinamide] results in increased expression of CYP2E1 mRNA (PMID 27919644)
- Isoniazid inhibits the reaction [CYP2E1 protein results in increased reduction of Tirapazamine] (PMID 7710944)
- [Isoniazid results in increased activity of CYP2E1 protein] which results in increased metabolism of 4-dichlorobenzene (PMID 9051121)
- Isoniazid results in increased expression of and results in increased activity of CYP2E1 protein (PMID 18754103)
- [Isoniazid results in increased expression of CYP2E1] which results in increased metabolism of Acetaminophen (PMID 20566340)
- [Methionine co-treated with Thiamine co-treated with Niacinamide co-treated with alpha-Tocopherol co-treated with Zinc] inhibits the reaction [[Isoniazid co-treated with Rifampin co-treated with Ethambutol co-treated with Pyrazinamide] results in increased activity of CYP2E1 protein] (PMID 27919644)
- [Methionine co-treated with Thiamine co-treated with Niacinamide co-treated with alpha-Tocopherol co-treated with Zinc] inhibits the reaction [[Isoniazid co-treated with Rifampin co-treated with Ethambutol co-treated with Pyrazinamide] results in increased expression of CYP2E1 mRNA] (PMID 27919644)
- Methionine inhibits the reaction [[Isoniazid co-treated with Rifampin co-treated with Ethambutol co-treated with Pyrazinamide] results in increased activity of CYP2E1 protein] (PMID 27919644)
- Methionine inhibits the reaction [[Isoniazid co-treated with Rifampin co-treated with Ethambutol co-treated with Pyrazinamide] results in increased expression of CYP2E1 mRNA] (PMID 27919644)
- NADP promotes the reaction [Isoniazid results in decreased activity of CYP2E1 protein] (PMID 39047805)
- Rifampin inhibits the reaction [Isoniazid results in increased expression of CYP2E1 protein] (PMID 15132840)
- Thiram inhibits the reaction [Isoniazid results in increased activity of CYP2E1 protein] (PMID 12458634)
- Tiopronin inhibits the reaction [Isoniazid results in increased activity of CYP2E1 protein] (PMID 19683030)
- [Isoniazid co-treated with Rifampin co-treated with Ethambutol co-treated with Pyrazinamide] results in increased expression of CYP3A2 mRNA (PMID 27919644)
- [Methionine co-treated with Thiamine co-treated with Niacinamide co-treated with alpha-Tocopherol co-treated with Zinc] inhibits the reaction [[Isoniazid co-treated with Rifampin co-treated with Ethambutol co-treated with Pyrazinamide] results in increased expression of CYP3A2 mRNA] (PMID 27919644)
- Methionine inhibits the reaction [[Isoniazid co-treated with Rifampin co-treated with Ethambutol co-treated with Pyrazinamide] results in increased expression of CYP3A2 mRNA] (PMID 27919644)
- diphenyleneiodonium inhibits the reaction [Isoniazid results in increased activity of CYP3A23-3A1 protein] (PMID 26880746)
- [SOD2 co-treated with CYP3A4] affects the susceptibility to Isoniazid (PMID 19501153)
- [Isoniazid co-treated with Rifampin co-treated with Pyrazinamide co-treated with Ethambutol] results in decreased expression of CYP7A1 protein (PMID 35835356)
- [Lipopolysaccharides co-treated with Isoniazid] results in increased expression of CYP7A1 mRNA (PMID 25331106)
- obeticholic acid inhibits the reaction [Isoniazid results in increased expression of CYP7A1 mRNA] (PMID 32673658)
- chrysin inhibits the reaction [Isoniazid results in increased expression of GCLC mRNA] (PMID 33121995)
- chrysin inhibits the reaction [Isoniazid results in increased expression of GCLM mRNA] (PMID 33121995)
- chrysin inhibits the reaction [Isoniazid results in increased expression of GFAP mRNA] (PMID 33121995)
- chrysin inhibits the reaction [Isoniazid results in increased expression of GFAP protein] (PMID 33121995)
- [Lipopolysaccharides co-treated with Isoniazid] results in increased activity of GGT1 protein (PMID 25331106)
- HIF1A protein affects the reaction [[Isoniazid co-treated with Rifampin co-treated with Pyrazinamide co-treated with Ethambutol] results in increased expression of GPT protein] (PMID 36878459)
- [Isoniazid co-treated with Rifampin co-treated with Pyrazinamide co-treated with Ethambutol] results in decreased expression of GPT protein (PMID 35835356)
- [Isoniazid co-treated with Rifampin co-treated with Pyrazinamide co-treated with Ethambutol] results in increased expression of GPT protein (PMID 36878459)
- Isoniazid promotes the reaction [Zidovudine results in increased activity of GPT protein] (PMID 28619387)
- [Lipopolysaccharides co-treated with Isoniazid] results in increased activity of GPT protein (PMID 25331106)
- Silybin inhibits the reaction [Isoniazid promotes the reaction [Zidovudine results in increased activity of GPT protein]] (PMID 28619387)
- HIF1A protein affects the reaction [[Isoniazid co-treated with Rifampin co-treated with Pyrazinamide co-treated with Ethambutol] results in decreased expression of GPX4 protein] (PMID 36878459)
- [Isoniazid co-treated with Rifampin co-treated with Pyrazinamide co-treated with Ethambutol] results in decreased expression of GPX4 mRNA (PMID 36878459)
- [Isoniazid co-treated with Rifampin co-treated with Pyrazinamide co-treated with Ethambutol] results in decreased expression of GPX4 protein (PMID 36878459)
- HIF1A protein affects the reaction [[Isoniazid co-treated with Rifampin co-treated with Pyrazinamide co-treated with Ethambutol] results in decreased expression of SLC7A11 protein] (PMID 36878459)
- [Isoniazid co-treated with Rifampin co-treated with Pyrazinamide co-treated with Ethambutol] results in decreased expression of HIF1A mRNA (PMID 36878459)
- [Isoniazid co-treated with Rifampin co-treated with Pyrazinamide co-treated with Ethambutol] results in decreased expression of HIF1A protein (PMID 36878459)
- chrysin inhibits the reaction [Isoniazid results in increased expression of HMOX1 mRNA] (PMID 33121995)
- chrysin inhibits the reaction [Isoniazid results in increased expression of IL1B mRNA] (PMID 33121995)
- chrysin inhibits the reaction [Isoniazid results in increased expression of IL6 mRNA] (PMID 33121995)
- Silybin inhibits the reaction [[Zidovudine co-treated with Isoniazid] results in decreased expression of NAT2 mRNA] (PMID 28619387)
- [Zidovudine co-treated with Isoniazid] results in decreased expression of NAT2 mRNA (PMID 28619387)
- chrysin inhibits the reaction [Isoniazid results in increased expression of NFE2L2 mRNA] (PMID 33121995)
- chrysin inhibits the reaction [Isoniazid results in increased expression of NFKB1 mRNA] (PMID 33121995)
- chrysin inhibits the reaction [Isoniazid results in increased expression of NQO1 mRNA] (PMID 33121995)
- obeticholic acid inhibits the reaction [Isoniazid results in decreased expression of NR0B2 mRNA] (PMID 32673658)
- [Isoniazid co-treated with Rifampin co-treated with Pyrazinamide co-treated with Ethambutol] affects the expression of NR1H4 (PMID 35835356)
- [Lipopolysaccharides co-treated with Isoniazid] results in decreased expression of NR1H4 mRNA (PMID 25331106)
- [Lipopolysaccharides co-treated with Isoniazid] results in decreased expression of NR1H4 protein (PMID 25331106)
- obeticholic acid inhibits the reaction [Isoniazid results in decreased expression of NR1H4 mRNA] (PMID 32673658)
- Silybin inhibits the reaction [[Zidovudine co-treated with Isoniazid] results in decreased expression of POR mRNA] (PMID 28619387)
- [Zidovudine co-treated with Isoniazid] results in decreased expression of POR mRNA (PMID 28619387)
- obeticholic acid promotes the reaction [Isoniazid results in decreased expression of SLC10A1 mRNA] (PMID 32673658)
- [Isoniazid co-treated with Rifampin co-treated with Pyrazinamide co-treated with Ethambutol] results in decreased expression of SLC7A11 mRNA (PMID 36878459)
- [Isoniazid co-treated with Rifampin co-treated with Pyrazinamide co-treated with Ethambutol] results in decreased expression of SLC7A11 protein (PMID 36878459)
- chrysin inhibits the reaction [Isoniazid results in increased expression of TNF protein] (PMID 33121995)
- [Isoniazid co-treated with Zidovudine] results in increased expression of TNF protein (PMID 28619387)
- Isoniazid promotes the reaction [Lipopolysaccharides results in increased expression of TNF protein] (PMID 25331106)
- Silybin inhibits the reaction [[Isoniazid co-treated with Zidovudine] results in increased expression of TNF protein] (PMID 28619387)

Effects on cell and tissue processes:
- Isoniazid promotes the reaction [Zidovudine results in increased alkaline phosphatase activity], in Serum (PMID 28619387)
- Isoniazid results in increased alkaline phosphatase activity, in Serum (PMID 28619387)
- Silybin inhibits the reaction [Isoniazid promotes the reaction [Zidovudine results in increased alkaline phosphatase activity]], in Serum (PMID 28619387)
- Isoniazid results in increased antibiotic metabolic process, in Liver (PMID 32673658)
- Isoniazid results in increased antibiotic metabolic process, in Serum (PMID 32673658)
- [Isoniazid results in increased antibiotic metabolic process] which results in increased abundance of acetylisoniazid, in Liver (PMID 32673658)
- [Isoniazid results in increased antibiotic metabolic process] which results in increased abundance of acetylisoniazid, in Serum (PMID 32673658)
- [Isoniazid results in increased antibiotic metabolic process] which results in increased abundance of Isonicotinic Acids, in Liver (PMID 32673658)
- [Isoniazid results in increased antibiotic metabolic process] which results in increased abundance of Isonicotinic Acids, in Serum (PMID 32673658)
- [Isoniazid results in increased antibiotic metabolic process] which results in increased abundance of pyridoxal isonicotinoyl hydrazone, in Liver (PMID 32673658)
- [Isoniazid results in increased antibiotic metabolic process] which results in increased abundance of pyridoxal isonicotinoyl hydrazone, in Serum (PMID 32673658)
- [Isoniazid results in increased antibiotic metabolic process] which results in increased uptake of and results in increased metabolism of Isoniazid, in Liver (PMID 32673658)
- [Isoniazid results in increased antibiotic metabolic process] which results in increased uptake of and results in increased metabolism of Isoniazid, in Serum (PMID 32673658)
- [Isoniazid co-treated with Rifampin co-treated with Pyrazinamide co-treated with Ethambutol] affects bile acid metabolic process, in Liver (PMID 35835356)
- [Isoniazid co-treated with Rifampin co-treated with Pyrazinamide co-treated with Ethambutol] affects bile acid metabolic process, in Serum (PMID 35835356)
- [[Isoniazid co-treated with Rifampin co-treated with Pyrazinamide co-treated with Ethambutol] affects bile acid metabolic process] which affects the abundance of Bile Acids and Salts, in Liver (PMID 35835356)
- [[Isoniazid co-treated with Rifampin co-treated with Pyrazinamide co-treated with Ethambutol] affects bile acid metabolic process] which affects the abundance of Bile Acids and Salts, in Serum (PMID 35835356)
- [Isoniazid co-treated with Vitamin B 6] results in increased bile acid metabolic process, in Serum (PMID 32673658)
- [Isoniazid co-treated with Vitamin B 6] results in increased bile acid metabolic process, in Liver (PMID 32673658)
- [[Isoniazid co-treated with Vitamin B 6] results in increased bile acid metabolic process] which results in increased abundance of hyodeoxycholic acid, in Liver (PMID 32673658)
- Isoniazid results in increased bile acid metabolic process, in Liver (PMID 32673658)
- Isoniazid results in increased bile acid metabolic process, in Serum (PMID 32673658)
- [Isoniazid results in increased bile acid metabolic process] which affects the abundance of Glycocholic Acid, in Liver (PMID 32673658)
- [Isoniazid results in increased bile acid metabolic process] which affects the abundance of glycoursodeoxycholic acid, in Liver (PMID 32673658)
- [Isoniazid results in increased bile acid metabolic process] which results in increased abundance of Chenodeoxycholic Acid, in Liver (PMID 32673658)
- [Isoniazid results in increased bile acid metabolic process] which results in increased abundance of Chenodeoxycholic Acid, in Serum (PMID 32673658)
- [Isoniazid results in increased bile acid metabolic process] which results in increased abundance of Cholic Acid, in Serum (PMID 32673658)
- [Isoniazid results in increased bile acid metabolic process] which results in increased abundance of Deoxycholic Acid, in Liver (PMID 32673658)
- [Isoniazid results in increased bile acid metabolic process] which results in increased abundance of Deoxycholic Acid, in Serum (PMID 32673658)
- [Isoniazid results in increased bile acid metabolic process] which results in increased abundance of Glycochenodeoxycholic Acid, in Liver (PMID 32673658)
- [Isoniazid results in increased bile acid metabolic process] which results in increased abundance of Glycocholic Acid, in Serum (PMID 32673658)
- [Isoniazid results in increased bile acid metabolic process] which results in increased abundance of glycolithocholic acid, in Serum (PMID 32673658)
- [Isoniazid results in increased bile acid metabolic process] which results in increased abundance of hyodeoxycholic acid, in Liver (PMID 32673658)
- [Isoniazid results in increased bile acid metabolic process] which results in increased abundance of hyodeoxycholic acid, in Serum (PMID 32673658)
- [Isoniazid results in increased bile acid metabolic process] which results in increased abundance of Lithocholic Acid, in Serum (PMID 32673658)
- [Isoniazid results in increased bile acid metabolic process] which results in increased abundance of Lithocholic Acid, in Liver (PMID 32673658)
- [Isoniazid results in increased bile acid metabolic process] which results in increased abundance of Taurochenodeoxycholic Acid, in Liver (PMID 32673658)
- [Isoniazid results in increased bile acid metabolic process] which results in increased abundance of Taurocholic Acid, in Liver (PMID 32673658)
- [Isoniazid results in increased bile acid metabolic process] which results in increased abundance of Taurocholic Acid, in Serum (PMID 32673658)
- [Isoniazid results in increased bile acid metabolic process] which results in increased abundance of Taurodeoxycholic Acid, in Liver (PMID 32673658)
- [Isoniazid results in increased bile acid metabolic process] which results in increased abundance of Taurodeoxycholic Acid, in Serum (PMID 32673658)
- [Isoniazid results in increased bile acid metabolic process] which results in increased abundance of taurohyodeoxycholic acid, in Liver (PMID 32673658)
- [Isoniazid results in increased bile acid metabolic process] which results in increased abundance of Taurolithocholic Acid, in Liver (PMID 32673658)
- [Isoniazid results in increased bile acid metabolic process] which results in increased abundance of Ursodeoxycholic Acid, in Liver (PMID 32673658)
- [Isoniazid results in increased bile acid metabolic process] which results in increased abundance of Ursodeoxycholic Acid, in Serum (PMID 32673658)
- [Isoniazid results in increased bile acid metabolic process] which results in increased abundance of ursodoxicoltaurine, in Liver (PMID 32673658)
- obeticholic acid inhibits the reaction [Isoniazid results in increased bile acid metabolic process], in Liver (PMID 32673658)
- obeticholic acid inhibits the reaction [Isoniazid results in increased bile acid metabolic process], in Serum (PMID 32673658)
- obeticholic acid inhibits the reaction [[Isoniazid results in increased bile acid metabolic process] which results in increased abundance of Chenodeoxycholic Acid], in Serum (PMID 32673658)
- obeticholic acid inhibits the reaction [[Isoniazid results in increased bile acid metabolic process] which results in increased abundance of Cholic Acid], in Serum (PMID 32673658)
- obeticholic acid inhibits the reaction [[Isoniazid results in increased bile acid metabolic process] which results in increased abundance of Glycocholic Acid], in Liver (PMID 32673658)
- obeticholic acid inhibits the reaction [[Isoniazid results in increased bile acid metabolic process] which results in increased abundance of Glycodeoxycholic Acid], in Liver (PMID 32673658)
- ferrostatin-1 inhibits the reaction [[Isoniazid co-treated with Rifampin co-treated with Pyrazinamide co-treated with Ethambutol] results in decreased cellular metabolic process], in Hepatocytes, Cell Line (PMID 36878459)
- [Isoniazid co-treated with Rifampin co-treated with Pyrazinamide co-treated with Ethambutol] results in decreased cellular metabolic process, in Hepatocytes, Cell Line (PMID 36878459)
- [Isoniazid co-treated with Rifampin co-treated with Ethambutol co-treated with Pyrazinamide] results in increased cellular response to DNA damage stimulus, in Testis, Cell Nucleus (PMID 27919644)
- Isoniazid results in increased cellular response to DNA damage stimulus, in Testis (PMID 25683034)
- Methionine affects the reaction [[Isoniazid co-treated with Rifampin co-treated with Ethambutol co-treated with Pyrazinamide] results in increased cellular response to DNA damage stimulus], in Testis, Cell Nucleus (PMID 27919644)
- [Methionine co-treated with Thiamine co-treated with Niacinamide co-treated with alpha-Tocopherol co-treated with Zinc] inhibits the reaction [[Isoniazid co-treated with Rifampin co-treated with Ethambutol co-treated with Pyrazinamide] results in increased cellular response to DNA damage stimulus], in Testis, Cell Nucleus (PMID 27919644)
